# BRD4-interacting chromatin-remodeling complex-associated protein-like
KEGG ortholog K25613
Symbol: BICRAL, GLTSCR1L

[Pathways]
ATP-dependent chromatin remodeling (map03082)

[Genes in model organisms]
Homo sapiens (human): BICRAL
Mus musculus (house mouse): Bicral
Rattus norvegicus (rat): Bicral
